Glucosamine
Cavia, Comparative Toxicogenomics Database, MeSH D005944

Glucosamine results in increased degradation of protein:
- APOB (PMID 15618547)

Interactions in context:
- Oleic Acid inhibits the reaction [Glucosamine results in increased degradation of APOB protein] (PMID 15618547)
